Caption: Overall scheme of the predicted cys regulon genes from Escherichia coli and putative orthologs identified in X. citri genome. (a) cys regulon genes from E. coli and (b) orthologs found in X. citri. Green boxes indicate the genes for the sulfate (SO42-) uptake system that are responsible for binding and reduction to sulfide, through a set of reactions whose intermediates are adenosine-5’-phosphosulfate (APS), 3’-phosphoadenosine-5’-phosphosulfate (PAPS) and sulfite. Identical colored lines (red, green and black) in boxes from X. citri genes represent genes that belong to the same predicted operon. CysP, only identified in E. coli, is the periplasmic component for thiosulfate uptake that uses the same sulfate transporter. Light blue boxes indicate the genes that are described for the transport and assimilation of alkanesulfonates. Based on the sequence identity and molecular modeling, the taurine transporter and TauD of the E. coli pathway (shown in gray) were not identified in X. citri, but seem to be replaced by other homologs of putative alkanesulfonate or aliphatic sulfonate transporter and desulfonative enzymes (SsuD1 and SlfA) (darker blue boxes). The red boxes show the regulatory genes, cysB, cbl. All genes are identified by their KEGG code and when present, the name of the putative protein. P: periplasmic space, I.M.: inner membrane, C: cytoplasm
Paper: The sulfur/sulfonates transport systems in Xanthomonas citri pv. citri. Cristiane Tambascia Pereira, et al. BMC Genomics. 2015;16(1):524. PMC4501297, F1
Pathway figure: Overall scheme of the predicted cys regulon genes from Escherichia coli and putative orthologs identified in X
